MNXR160386: Formation of 1-Docosahexaenoylglycerophosphocholine by Phospholipase A2

Reaction: phosphatidylcholine(1+) + H2O = R total 2 position + 1-Docosahexaenoylglycerophosphocholine
Not balanced or not checked.

The same reaction in each source database:
- BiGG PCHOLDOC_HSPLA2 (Formation of 1-Docosahexaenoylglycerophosphocholine by Phospholipase A2): H+ + R total 2 position + 1-Docosahexaenoylglycerophosphocholine = H2O H2O + Phosphatidylcholine (homo sapiens)
